# Somatostatin/OPRL/NPW
Organism: Homo sapiens
Source: HPMR, subsubclass

Members (10):
- NPBWR1, NPBWR2, OPRK1, OPRL1, OPRM1, SSTR1, SSTR2, SSTR3, SSTR4, SSTR5